Regulated entity: beta-alanine zwitterion
Type: small molecule
Organism: Homo sapiens
Identifier: CHEBI:57966

Curated causal relations that act on it:
- CSAD (Cysteine sulfinic acid decarboxylase) up-regulates the quantity of beta-alanine zwitterion (small molecule) by chemical modification.
  Evidence (PMID 22718265; Homo sapiens): Animal glutamate decarboxylase (GDC), aspartate decarboxylase (ADC, also called aspartate α-decarboxylase or aspartate 1-decarboxylase) and cysteine sulfinic acid decarboxylase (CSADC) catalyze the decarboxylation of α-carboxyl group of glutamate, aspartate and cysteine sulfinic acid to produce γ-aminobutyric acid (GABA), β-alanine and hypotaurine, respectively; these amine products play important role in living organisms.
- GADL1 (Acidic amino acid decarboxylase GADL1) up-regulates the quantity of beta-alanine zwitterion (small molecule) by chemical modification.
  Evidence (PMID 22718265; Homo sapiens): Animal glutamate decarboxylase (GDC), aspartate decarboxylase (ADC, also called aspartate α-decarboxylase or aspartate 1-decarboxylase) and cysteine sulfinic acid decarboxylase (CSADC) catalyze the decarboxylation of α-carboxyl group of glutamate, aspartate and cysteine sulfinic acid to produce γ-aminobutyric acid (GABA), β-alanine and hypotaurine, respectively; these amine products play important role in living organisms.
- L-aspartate(1-) (small molecule) up-regulates the quantity of beta-alanine zwitterion (small molecule) as its precursor.
  Evidence (PMID 22718265; Homo sapiens): Animal glutamate decarboxylase (GDC), aspartate decarboxylase (ADC, also called aspartate α-decarboxylase or aspartate 1-decarboxylase) and cysteine sulfinic acid decarboxylase (CSADC) catalyze the decarboxylation of α-carboxyl group of glutamate, aspartate and cysteine sulfinic acid to produce γ-aminobutyric acid (GABA), β-alanine and hypotaurine, respectively; these amine products play important role in living organisms.